Reaction: decanoate (MNXM1043) + Acyl-carrier protein (MNXM740694) = decanoyl-[acyl-carrier protein] (MNXM728616) + H2O (WATER)
Not balanced or not checked.
Compounds:
- decanoate (MNXM1043; chebi:27689), C10H19O2, charge -1, SMILES CCCCCCCCCC(=O)[O-]
- Acyl-carrier protein (MNXM740694; keggC:C00229), H4S*, charge 0, SMILES [H]S[*]([H])([H])[H]
- decanoyl-[acyl-carrier protein] (MNXM728616; chebi:4349), C10H19OS*, charge 0, SMILES [*]SC(=O)CCCCCCCCC
- H2O (WATER; mnx:WATER), H2O, charge 0, SMILES [H]O[H]

The same reaction in each source database:
- KEGG: Decanoyl-[acp] + H2O <=> Acyl-carrier protein + Decanoic acid

Names: decanoyl-[acyl-carrier protein] hydrolase; dodecanoyl-[acyl-carrier-protein] hydrolase
EC numbers: 3.1.2.21 (dodecanoyl-[acyl-carrier-protein] hydrolase)
Source identifiers: KEGG R08158
MetaNetX MNXR150154
